MNXR167842: reaction in the MetaNetX namespace

Reaction: trihexanoylglycerol (MNXM126218) + H2O (WATER) = 2,3-dihexanoyl-sn-glycerol (MNXM146879) + hexanoate (MNXM1653) + H(+) (MNXM1)
Mass and charge balanced.

The same reaction in each source database:
- Rhea 40611: trihexanoylglycerol + H2O = 2,3-dihexanoyl-sn-glycerol + hexanoate + H(+)
